YBL028C (SGD:S000000124)
Organism: Saccharomyces cerevisiae S288C
Type: Gene Ontology causal activity model

Annotated activities:
- YBL028C has no recorded biological process [no data found: GO_REF:0000015]
- YBL028C has no recorded molecular function [no data found: GO_REF:0000015]
Other statements:
- YBL028C (located in nucleolus) [high throughput direct assay: PMID 14562095]
- YBL028C (located in nucleus) [high throughput direct assay: PMID 14562095]
- YBL028C (part of preribosome, large subunit precursor) [high throughput direct assay: PMID 17443350]